Organism: Aliivibrio fischeri (strain MJ11) (Vibrio fischeri)

Sub-pathway: L-isoleucine from 2-oxobutanoate
Step 2 of 4: Ketol-acid reductoisomerase (NADP(+)), gene ilvC (VFMJ11_2657), UniProt B5FCV4, EC 1.1.1.86
  (2R)-2,3-dihydroxy-3-methylbutanoate + NADP(+) = (2S)-2-acetolactate + NADPH + H(+) [RHEA:22068]
  (2R,3R)-2,3-dihydroxy-3-methylpentanoate + NADP(+) = (S)-2-ethyl-2-hydroxy-3-oxobutanoate + NADPH + H(+) [RHEA:13493]
  Cofactors: Mg(2+)
  Evidence for the pathway: by sequence model
Step 3 of 4: Dihydroxy-acid dehydratase, gene ilvD (VFMJ11_2694), UniProt B5FCY6, EC 4.2.1.9
  (2R)-2,3-dihydroxy-3-methylbutanoate => 3-methyl-2-oxobutanoate + H2O [RHEA:24809]
  (2R,3R)-2,3-dihydroxy-3-methylpentanoate => (S)-3-methyl-2-oxopentanoate + H2O [RHEA:27694]
  Cofactors: [2Fe-2S] cluster, Mg(2+)
  Function: Functions in the biosynthesis of branched-chain amino acids. Catalyzes the dehydration of (2R,3R)-2,3-dihydroxy-3-methylpentanoate (2,3-dihydroxy-3-methylvalerate) into 2-oxo-3-methylpentanoate (2-oxo-3-methylvalerate) and of (2R)-2,3-dihydroxy-3-methylbutanoate (2,3-dihydroxyisovalerate) into 2-oxo-3-methylbutanoate (2-oxoisovalerate), the penultimate precursor to L-isoleucine and L-valine, respectively.
  Evidence for the pathway: by sequence model

Pathway: L-isoleucine biosynthesis (amino-acid biosynthesis) in Aliivibrio fischeri (strain MJ11) (Vibrio fischeri).
